Suppression of anaerobic metabolism by p53 is mediated through multiple pathways
p53, Aerobic Metabolism, and Cancer. Cory U. Lago, et al. Antioxid Redox Signal. 2011 Sep 15;15(6):1739-1748. PMC3151428, F3

The suppression of anaerobic metabolism by p53 is mediated through multiple pathways. Glycolysis is inhibited by decreasing metabolic substrate availability through downregulation of glucose transporters and by modulating key enzymes in the glycolytic pathway hexokinase 2 (HK2), 6-phosphofructo-1-kinase (PFK-1), and phosphoglycerate mutase (PGM).

Possible Homo sapiens genes, matched automatically to the figure's text: TIGAR, PTEN, HK2
